Pathway figure: Developmental timeline and sex-specific differentiation of the mouse germline
Paper: The 3D genome during germline development and meiosis. Yuka Kitamura, et al. Trends Genet. 2026 Mar;42(3). PMC13154170, F1

Caption: (A) Early stages of germ cell development from primordial germ cell (PGC) specification to sex determination at embryonic day 13.5 (E13.5). PGCs are specified in the proximal epiblast in response to BMP and WNT signaling, migrate through the hindgut, and colonize the bipotential gonad. Upon arrival, germ cells receive sex-specific cues from the somatic environment. In XY gonads, expression of the Y-linked gene Sry in supporting cell precursors induces Sertoli cell differentiation which initiates the male pathway and triggers mitotic arrest of prospermatogonia. In XX gonads, the absence of Sry leads to the differentiation of ovarian supporting cell precursors, resulting in the meiotic entry of oogonia during fetal life. (B) Male germline development and the 3D genome. A few days after birth (around postnatal day 0, P0), prospermatogonia exit quiescence and re-enter the cell cycle to produce undifferentiated spermatogonia (Asingle, Apaired, Aaligned), including spermatogonial stem cells (SSCs). These give rise to differentiating spermatogonia (A1–A4, intermediate, and type B) which commit to meiosis. Meiotic prophase I progresses through the leptotene, zygotene, and pachytene stages – marked by XY body formation during meiotic sex chromosome inactivation (MSCI) – followed by the diplotene stage and two meiotic divisions, and produces haploid round spermatids. Spermiogenesis then remodels nuclear architecture and replaces most histones with protamines, resulting in highly compacted chromatin in mature sperm. The panel presents a schematic summary of 3D genome organization during male germline development, showing A/B compartment remodeling, including refined A/B compartment emergence, and topologically associating domain (TAD) attenuation. (C) Female germline development and the 3D genome. Female germ cell development progresses from oogonia through meiotic entry, germinal cyst breakdown, and primordial follicle formation, followed by folliculogenesis. Meiotic prophase I substages (leptotene, zygotene, pachytene, diplotene) occur in the fetal ovary, where non-growing oocytes (NGOs) arrest at the dictyate stage. Upon follicular activation, cohorts of NGOs are activated to initiate oocyte growth (growing oocytes, GOs). GOs give rise to fully grown oocytes (FGOs) that resume meiosis I in response to a surge in luteinizing hormone. This leads to an arrest at metaphase II (MII) and subsequent ovulation, releasing the MII oocytes. Fertilization then triggers the completion of MII. The panel presents a schematic summary of 3D genome organization during female germline development, including Polycomb-associating domains (PADs). Abbreviations: Dip, diplotene; Pac, pachytene; Zyg, zygotene
